Target: PTGDR
Organism: Homo sapiens
Identifier: Q13258
Protein name: Prostaglandin D2 receptor

Regulation collected from pathway and interaction resources:
- PTGDS complex acts on PTGDR [CellChatDB, CellPhoneDB; PMID 21508345, 34949672]
- GNAS (Neuroendocrine secretory protein 55) acts on PTGDR [CellTalkDB, Cellinker, EMBRACE, Fantom5, HPRD, Ramilowski2015, connectomeDB2020, iTALK; PMID 12672054]
- GNAS (Protein ALEX) acts on PTGDR [CellTalkDB, Cellinker, EMBRACE, Fantom5, HPRD, Ramilowski2015, connectomeDB2020, iTALK; PMID 12672054]
- GNAS (Guanine nucleotide-binding protein G(s) subunit alpha isoforms short) acts on PTGDR [CellTalkDB, Cellinker, EMBRACE, Fantom5, HPRD, Ramilowski2015, connectomeDB2020, iTALK; PMID 12672054]
- GNAS (Guanine nucleotide-binding protein G(s) subunit alpha isoforms XLas) acts on PTGDR [CellTalkDB, Cellinker, EMBRACE, Fantom5, HPRD, Ramilowski2015, connectomeDB2020, iTALK; PMID 12672054]
- Signalling regulators without a cited paper, each acts on PTGDR: AKR1C3 [CellPhoneDB]
- Signalling regulators without a cited paper, each activates PTGDR: HPGDS [HPMR, Wang]
- AR (Androgen receptor) regulates transcription of PTGDR [HTRIdb; PMID 20610535]
- FOXP3 (Forkhead box protein P3) regulates transcription of PTGDR [HTRIdb; PMID 20554955]
- 448457 acts on PTGDR [Guide2Pharma; PMID 10448933, 16604093, 7642548, 9579725]
- 5280360 acts on PTGDR [Guide2Pharma; PMID 10634944, 7642548, 9579725]
- 5280363 acts on PTGDR [Guide2Pharma; PMID 10634944, 9579725]
- 5280723 acts on PTGDR [Guide2Pharma; PMID 9579725]
- 5280884 acts on PTGDR [Guide2Pharma; PMID 9579725]
- Small molecules without a cited paper, each acts on PTGDR: 5743 [CancerDrugsDB]
- Binding partners, no direction known: ANKRD13C [BioGRID, Lit-BM-17; PMID 23762421, 20959461]

Intercellular roles and location: adhesion, cell adhesion, cell surface, extracellular, plasma membrane, plasma membrane transmembrane, receptor, transmembrane